Organism: Homo sapiens
Source: HGNC, mainclass

Members (3):
1. ANGPT1, ANGPT2, ANGPT4

Category: Angiopoietins